Urate degradation in Macaca mulatta (Rhesus macaque)

Class: Purine metabolism

Sub-pathway: (S)-allantoin from urate
Step 1 of 3: Uricase, gene UOX, UniProt Q8MKJ3, EC 1.7.3.3
  urate + O2 + H2O = 5-hydroxyisourate + H2O2 [RHEA:21368]
  Location: Peroxisome
